# uncharacterized protein
KEGG ortholog K09965

## Genes in model organisms
- Pseudomonas aeruginosa PAO1: PA3765
